VPS51: pathway-derived functional interactions
Reactome functional interaction network. Organism: Homo sapiens.

- VPS51 is acted on by [activation] RAB43.
- VPS51 is functionally linked, without direction, to [same complex, shared input] ARFRP1, ARL1, COG1, COG2, COG3, COG4, COG5, COG6, COG7, COG8, GCC1, GCC2, GOLGA1, GOLGA4, IGF2R, M6PR, RAB6A, RAB9A, RABEPK, RGP1, RIC1, STX10, STX16, STX6, SYS1, TMF1, VAMP3, VAMP4, VTI1A.
- VPS51 is functionally linked, without direction, to [same complex] VPS52, VPS53, VPS54.